4-bromo-2,3-dihydrodiol-diphenyl ether (cpd33508) in ModelSEED biochemistry

formula C12H11BrO3, charge 0, mass 283.121; SMILES O[C@@H]1C(Oc2ccccc2)=CC(Br)=C[C@@H]1O; InChIKey JUXMMGBDDMDCRE-JQWIXIFHSA-N

MetaCyc CPD-18745

Formed in:
- NADH + O2 + H+ + 4-bromodiphenyl ether => NAD + 4-bromo-2,3-dihydrodiol-diphenyl ether (rxn40488, EC 1.14.12.18)
Consumed in:
- NAD + 4-bromo-2,3-dihydrodiol-diphenyl ether <=> NADH + H+ + 4-bromo-2,3-dihydroxydiphenyl ether (rxn46467)